L-isoleucine biosynthesis in Cytophaga hutchinsonii (strain ATCC 33406 / DSM 1761 / CIP 103989 / NBRC 15051 / NCIMB 9469 / D465)

Class: Amino-acid biosynthesis

Sub-pathway: L-isoleucine from 2-oxobutanoate
Step 2 of 4: Ketol-acid reductoisomerase (NADP(+)), gene ilvC (CHU_1149), UniProt Q11VZ3, EC 1.1.1.86
  (2R)-2,3-dihydroxy-3-methylbutanoate + NADP(+) = (2S)-2-acetolactate + NADPH + H(+) [RHEA:22068]
  (2R,3R)-2,3-dihydroxy-3-methylpentanoate + NADP(+) = (S)-2-ethyl-2-hydroxy-3-oxobutanoate + NADPH + H(+) [RHEA:13493]
  Cofactors: Mg(2+)
  Function: Involved in the biosynthesis of branched-chain amino acids (BCAA). Catalyzes an alkyl-migration followed by a ketol-acid reduction of (S)-2-acetolactate (S2AL) to yield (R)-2,3-dihydroxy-isovalerate. In the isomerase reaction, S2AL is rearranged via a Mg-dependent methyl migration to produce 3-hydroxy-3-methyl-2-ketobutyrate (HMKB). In the reductase reaction, this 2-ketoacid undergoes a metal-dependent reduction by NADPH to yield (R)-2,3-dihydroxy-isovalerate.
  Evidence for the pathway: by sequence model
Step 3 of 4: Dihydroxy-acid dehydratase, gene ilvD (CHU_3745), UniProt Q11NN5, EC 4.2.1.9
  (2R)-2,3-dihydroxy-3-methylbutanoate => 3-methyl-2-oxobutanoate + H2O [RHEA:24809]
  (2R,3R)-2,3-dihydroxy-3-methylpentanoate => (S)-3-methyl-2-oxopentanoate + H2O [RHEA:27694]
  Cofactors: [2Fe-2S] cluster, Mg(2+)
  Evidence for the pathway: by sequence model
